Slc1a7 (MGI:MGI:2444087)
GO-CAM causal activity model. Organism: Mus musculus.

Annotated activities:
- Slc1a7 has L-glutamate transmembrane transporter activity [PMID 24307171]
- Slc1a7 acts causally upstream of or within monoatomic anion transmembrane transport [PMID 24307171]
- Slc1a7 acts causally upstream of or within L-glutamate transmembrane transport [PMID 24307171]
- Slc1a7 has monoatomic anion transmembrane transporter activity [PMID 24307171]
Other statements:
- Slc1a7 (located in plasma membrane) [PMID 24307171]